Reaction: N-acetyl-D-mannosamine 6-phosphate = N-acetyl-beta-D-glucosamine 6-phosphate + 2 H(+)
Mass and charge balanced.
Compounds:
- N-acetyl-D-mannosamine 6-phosphate (MNXM1105998; chebi:62168), C8H16NO9P, charge 0, SMILES CC(=O)N[C@@H]1C(O)O[C@H](COP(=O)(O)O)[C@@H](O)[C@@H]1O
- N-acetyl-beta-D-glucosamine 6-phosphate (MNXM1364174; chebi:58826), C8H14NO9P, charge -2, SMILES CC(=O)N[C@@H]1[C@@H](O)[C@H](O)[C@@H](COP(=O)([O-])[O-])O[C@H]1O
- H(+) (MNXM1; mnx:PROTON), H, charge 1, SMILES [H+]

The same reaction in each source database:
- BiGG: N-Acetyl-D-glucosamine 6-phosphate = N-Acetyl-D-mannosamine 6-phosphate
- KEGG: N-Acetyl-D-glucosamine 6-phosphate <=> N-Acetyl-D-mannosamine 6-phosphate
- MetaCyc: N-acetyl-D-mannosamine 6-phosphate <=> N-acetyl-D-glucosamine 6-phosphate
- ModelSEED: N-Acetyl-D-glucosamine 6-phosphate = N-Acetylmannosamine 6-phosphate
- VMH: N-acetyl-D-mannosamine 6-phosphate(2-) => N-acetyl-D-glucosamine 6-phosphate(2-)

Names: N-acetylmannosamine 6-phosphate epimerase; N-acetyl-D-glucosamine 6-phosphate 2-epimerase; N-acetyl-D-mannosamine-6-phosphate epimerase; N-Acetyl-D-glucosamine 6-phosphate 2-epimerase; N-acetylmannosamine 6-phoshpate epimerase; N-acetylmannosamine-6-phosphate 2-epimerase; R02087; N-acylglucosamine-6-phosphate 2-epimerase
EC numbers: 5.1.3.9 (N-acylglucosamine-6-phosphate 2-epimerase)
Source identifiers: BiGG AMANAPEr, KEGG R02087, MetaCyc NANE-RXN, ModelSEED rxn01506, VMH AMANAPEr
MetaNetX MNXR95804
